SETX (Homo sapiens): relations recorded in Comparative Toxicogenomics Database
Pathway Commons computed the links between genes from records about chemicals. Many just mean that two genes share a chemical or a treatment in the cited papers.

SETX is affected by CGP 52608 [PMID 28238834]; Cuprizon [PMID 34122009]; FR900359 [PMID 37730182]; N(alpha)-methyl-L-tryptophan [PMID 31054353]; Zinc deficiency [PMID 18593933]; acrylamide [PMID 32763439]; all-trans-retinoic acid [PMID 33167477]; aristolochic acid A [PMID 33212167]; atrazine [PMID 22378314]; benzo[a]pyrene diol epoxide I [PMID 19150397]; cadmium dichloride [PMID 25596134]; caffeine [PMID 35688186]; cannabidiol [PMID 34122009]; chloroacetaldehyde [PMID 25596134]; cidofovir anhydrous [PMID 25596134]; cisplatin [PMID 25596134]; clodronic acid [PMID 25596134]; clozapine [PMID 34122009]; copper(II) sulfate [PMID 19549813]; coumarin [PMID 35688186]; crocidolite asbestos [PMID 18687144, 29523930]; cyclosporin A [PMID 20106945, 25562108]; dioxygen [PMID 25596134]; geldanamycin [PMID 26705709]; mercury dichloride [PMID 27188386].
SETX is affected by nickel atom [PMID 24768652]; sodium arsenite [PMID 28595984, 34032870]; temozolomide [PMID 31758290]; thimerosal [PMID 27188386]; torcetrapib [PMID 23228038]; tunicamycin [PMID 22378314].
SETX is in a complex with RORA.